Caption: The KEGG bubble plot of the common pathway between transcriptome and metabolome in different color leaves. The x-axis lists metabolic pathways, with P-values represented by a gradient from blue to red, where red indicates more significant enrichment (lower P-values), and the size of each bubble corresponds to the degree of enrichment. The pink box represents flavonoid metabolism and its related metabolic pathways
Paper: Metabolomics combined with transcriptomics reveals the formation mechanism of different leaf colors of Heuchera micrantha
. Yuxi Wang, et al. Front Plant Sci. 2025;16(NA). PMC12511031, F7
Pathway figure: KEGG bubble plot of the common pathway between transcriptome and metabolome in different color leaves
